wo components of the delayed rectifier K+ current in ventricular myocytes of the guinea pig type. Theoretical formulation and their role in repolarization (CellML model, repository Chaste/cellml)

Publication: PMID 7788872

This model is valid CellML, but does not run in OpenCell or COR because it lacks initial conditions and several parameter values. More importantly, it appears it has been coded to conform with procedural matlab code, and even if the above errors were fixed, other problems would likely persist.
ABSTRACT: Two distinct delayed rectifier K+ currents, IKr and IKs, were found recently in ventricular cells. We formulated these currents theoretically and investigated their roles in action potential repolarization and the restitution of action potential duration (APD). The Luo-Rudy (L-R) model of the ventricular action potential was used in the simulations. The single delayed rectifier K+ current in the model was replaced by IKr and IKs. Our results show that IKs is the major outward current during the plateau repolarization. A specific block of either IKr or IKs can effectively prolong APD to the same degree. Therefore, either channel provides a target for class III antiarrhythmic drugs. In the simulated guinea pig ventricular cell, complete block of IKr does not result in early afterdepolarizations (EADs). In contrast, > 80% block of IKs results in abnormal repolarization and EADs. This behavior reflects the high IKs-to-IKr density ratio (approximately 8:1) in this cell and can be reversed (ie, IKr block can cause EADs) by reducing the ratio of IKs to IKr. The computed APD restitution curve is consistent with the experimental behavior, displaying fast APD variation at short diastolic intervals (DIs) and downward shift at longer DIs with the decrease of basic drive cycle length (BCL). Examining the ionic currents and their underlying kinetic processes, we found that activation of both IKr and IKs is the primary determinant of the APD restitution at shorter DIs, with Ca2+ current through L-type channels (ICa) playing a minor role. The rate of APD change depends on the relative densities of IKr and IKs; it increases when the IKr-to-IKs density ratio is large. The BCL-dependent shift of restitution at longer DIs is primarily attributed to long-lasting changes in [Ca2+]i. This in turn causes different degrees of Ca(2+)-dependent inactivation of ICa and different degrees of Ca(2+)-dependent conductance of IKs at very long DIs (> 5 s) for different BCLs. This BCL dependence of ICa and IKs that is secondary to long-lasting changes in [Ca2+]i is responsible for APD changes at long DIs and can be viewed as a "memory property" of cardiac cells.
The original paper reference is cited below:
Two Components of the Delayed Rectifier K+ Current in Ventricular Myocytes of the Guinea Pig Type, Jinglin Zeng, Kenneth R. Laurita, David S. Rosenbaum and Yoram Rudy, 1995, Circulation Research, 77, 140-152. PubMed ID: 7788872

Component membrane
  values: V = -84.624 millivolt, R = 8314 joule per kilomole kelvin, T = 310 kelvin, F = 96500 coulomb per mole, Cm = 1 microF, I_st = -100 microA per microF
  d(V)/dtime = (-1) / Cm * (i_Na + i_Ca_L + i_Ca_T + i_Kr + i_Ks + i_K1 + i_Kp + i_NaCa + i_p_Ca + i_Na_b + i_Ca_b + i_NaK + i_ns_Ca + I_st)
Component fast_sodium_current
  values: g_Na = 16 milliS per microF
  i_Na = g_Na * m^3 * h * j * (V - E_Na)
  E_Na = R * T / F * ln(Nao / Nai)
Component fast_sodium_current_m_gate
  alpha_m = 0.32 * (V + 47.13) / (1 - exp((-0.1) * (V + 47.13)))
  beta_m = 0.08 * exp((-V) / 11)
  d(m)/dtime = alpha_m * (1 - m) - beta_m * m
Component fast_sodium_current_h_gate
  alpha_h = {0.135 * exp((80 + V) / (-6.8)) if V < -40; otherwise 0}
  beta_h = {3.56 * exp(0.079 * V) + 310000 * exp(0.35 * V) if V < -40; otherwise 1 / (0.13 * (1 + exp((V + 10.66) / (-11.1))))}
  d(h)/dtime = alpha_h * (1 - h) - beta_h * h
Component fast_sodium_current_j_gate
  alpha_j = {((-127140) * exp(0.2444 * V) - 3.474e-05 * exp((-0.04391) * V)) * (V + 37.78) / (1 + exp(0.311 * (V + 79.23))) if V < -40; otherwise 0}
  beta_j = {0.1212 * exp((-0.01052) * V) / (1 + exp((-0.1378) * (V + 40.14))) if V < -40; otherwise 0.3 * exp((-2.535e-07) * V) / (1 + exp((-0.1) * (V + 32)))}
  d(j)/dtime = alpha_j * (1 - j) - beta_j * j
Component L_type_Ca_channel
  values: gamma_Nai = 0.75, gamma_Nao = 0.75, gamma_Ki = 0.75, gamma_Ko = 0.75, P_Ca = 0.00054 cm per second, P_Na = 6.75e-07 cm per second, P_K = 1.93e-07 cm per second, gamma_Cai = 1, gamma_Cao = 0.34
  i_CaCa = d * f * f_Ca * I_CaCa
  i_CaNa = d * f * f_Ca * I_CaNa
  i_CaK = d * f * f_Ca * I_CaK
  I_CaCa = P_Ca * 2^2 * V * F^2 / (R * T) * (gamma_Cai * Cai * exp(2 * V * F / (R * T)) - gamma_Cao * Cao) / (exp(2 * V * F / (R * T)) - 1)
  I_CaNa = P_Na * 1^2 * V * F^2 / (R * T) * (gamma_Nai * Nai * exp(1 * V * F / (R * T)) - gamma_Nao * Nao) / (exp(1 * V * F / (R * T)) - 1)
  I_CaK = P_K * 1^2 * V * F^2 / (R * T) * (gamma_Ki * Ki * exp(1 * V * F / (R * T)) - gamma_Ko * Ko) / (exp(1 * V * F / (R * T)) - 1)
  i_Ca_L = i_CaCa + i_CaK + i_CaNa
Component L_type_Ca_channel_d_gate
  alpha_d = d_infinity / tau_d
  d_infinity = 1 / (1 + exp((-(V + 10)) / 6.24))
  tau_d = d_infinity * (1 - exp((-(V + 10)) / 6.24)) / (0.035 * (V + 10))
  beta_d = (1 - d_infinity) / tau_d
  d(d)/dtime = alpha_d * (1 - d) - beta_d * d
Component L_type_Ca_channel_f_gate
  alpha_f = f_infinity / tau_f
  f_infinity = 1 / (1 + exp((V + 35.06) / 8.6)) + 0.6 / (1 + exp((50 - V) / 20))
  tau_f = 1 / (0.0197 * exp(-(0.0337 * (V + 10))^2) + 0.02)
  beta_f = (1 - f_infinity) / tau_f
  d(f)/dtime = alpha_f * (1 - f) - beta_f * f
Component L_type_Ca_channel_f_Ca_gate
  values: Km_Ca = 0.6 micromolar
  f_Ca = 1 / (1 + (Cai / Km_Ca)^2)
Component T_type_Ca_channel
  values: g_Ca_T = 0.05 milliS per microF
  i_Ca_T = g_Ca_T * b^2 * g * (V - E_Ca)
  E_Ca = R * T / (2 * F) * ln(Cao / Cai)
Component T_type_Ca_channel_b_gate
  d(b)/dtime = (b_infinity - b) / tau_b
  b_infinity = 1 / (1 + exp((-(V + 14)) / 10.8))
  tau_b = (3.7 + 6.1) / (1 + exp((25 + V) / 4.5))
Component T_type_Ca_channel_g_gate
  d(g)/dtime = (g_infinity - g) / tau_g
  g_infinity = 1 / (1 + exp((V + 60) / 5.6))
  tau_g = {12 if V > 0; otherwise (-0.875) * V + 12}
Component rapid_time_dependent_potassium_current
  values: g_Kr_max = 0.02614 milliS per microF
  g_Kr = g_Kr_max * sqrt(Ko / 5.4)
  E_Kr = R * T / F * ln(Ko / Ki)
  i_Kr = g_Kr * Xr * Rr * (V - E_Kr)
Component rapid_time_dependent_potassium_current_Xr_gate
  d(Xr)/dtime = (Xr_infinity - Xr) / tau_Xr
  Xr_infinity = 1 / (1 + exp((-(V + 21.5)) / 7.5))
  tau_Xr = 1 / (0.00138 * (V + 14.2) / (1 - exp((-0.123) * (V + 14.2))) + 0.00061 * (V + 38.9) / (exp(0.145 * (V + 38.9)) - 1))
Component rapid_time_dependent_potassium_current_Rr_gate
  Rr = 1 / (1 + exp((V + 9) / 22.4))
Component slow_time_dependent_potassium_current
  values: P_NaK = 0.01833
  g_Ks = (0.057 + 0.19) / (1 + exp((-7.2 + P_Ca) / 0.6))
  E_Ks = R * T / F * ln((Ko + P_NaK * Nao) / (Ki + P_NaK * Nai))
  P_Ca = -log10(Cai) + 3
  i_Ks = g_Ks * Xs^2 * (V - E_Ks)
Component slow_time_dependent_potassium_current_Xs_gate
  d(Xs)/dtime = (Xs_infinity - Xs) / tau_Xs
  Xs_infinity = 1 / (1 + exp((-(V - 1.5)) / 16.7))
  tau_Xs = 1 / (7.19e-05 * (V + 30) / (1 - exp((-0.148) * (V + 30))) + 0.000131 * (V + 30) / (exp(0.0687 * (V + 30)) - 1))
Component time_independent_potassium_current
  g_K1 = 0.75 * sqrt(Ko / 5.4)
  E_K1 = R * T / F * ln(Ko / Ki)
  i_K1 = g_K1 * K1_infinity * (V - E_K1)
Component time_independent_potassium_current_K1_gate
  alpha_K1 = 1.02 / (1 + exp(0.2385 * (V - E_K1 - 59.215)))
  beta_K1 = (0.49124 * exp(0.08032 * (V + 5.476 - E_K1)) + exp(0.06175 * (V - (E_K1 + 594.31)))) / (1 + exp((-0.5143) * (V - (E_K1 + 4.753))))
  K1_infinity = alpha_K1 / (alpha_K1 + beta_K1)
Component plateau_potassium_current
  values: g_Kp = 0.00552 milliS per microF
  E_Kp = E_K1
  Kp = 1 / (1 + exp((7.488 - V) / 5.98))
  i_Kp = g_Kp * Kp * (V - E_Kp)
Component sarcolemmal_calcium_pump
  values: K_mpCa = 0.5 micromolar, I_pCa = 1.15 microA per microF
  i_p_Ca = I_pCa * Cai / (K_mpCa + Cai)
Component sodium_background_current
  values: g_Nab = 0.00141 milliS per microF
  E_NaN = E_Na
  i_Na_b = g_Nab * (V - E_NaN)
Component calcium_background_current
  values: g_Cab = 0.003016 milliS per microF
  E_CaN = R * T / (2 * F) * ln(Cao / Cai)
  i_Ca_b = g_Cab * (V - E_CaN)
Component sodium_potassium_pump
  values: K_mNai = 10 millimolar, K_mKo = 1.5 millimolar
  f_NaK = 1 / (1 + 0.1245 * exp((-0.1) * V * F / (R * T)) + 0.0365 * sigma * exp((-V) * F / (R * T)))
  sigma = 1 / 7 * (exp(Nao / 67.3) - 1)
  i_NaK = I_NaK * f_NaK * 1 / (1 + sqrt((K_mNai / Nai)^3)) * Ko / (Ko + K_mKo)
Component non_specific_calcium_activated_current
  values: P_ns_Ca = 1.75e-07 cm per second, K_m_ns_Ca = 1.2 micromolar
  i_ns_Na = I_ns_Na * 1 / (1 + (K_m_ns_Ca / Cai)^3)
  i_ns_K = I_ns_K * 1 / (1 + (K_m_ns_Ca / Cai)^3)
  i_ns_Ca = i_ns_Na + i_ns_K
  I_ns_Na = P_ns_Ca * 1^2 * V * F^2 / (R * T) * (gamma_Nai * Nai * exp(1 * V * F / (R * T)) - gamma_Nao * Nao) / (exp(1 * V * F / (R * T)) - 1)
  I_ns_K = P_ns_Ca * 1^2 * V * F^2 / (R * T) * (gamma_Ki * Ki * exp(1 * V * F / (R * T)) - gamma_Ko * Ko) / (exp(1 * V * F / (R * T)) - 1)
Component Na_Ca_exchanger
  values: K_NaCa = 2000 microA per microF, K_mNa = 87.5 millimolar, K_mCa = 1.38 millimolar, K_sat = 0.1, eta = 0.35
  i_NaCa = K_NaCa * 1 / (K_mNa^3 + Nao^3) * 1 / (K_mCa + Cao) * 1 / (1 + K_sat * exp((eta - 1) * V * F / (R * T))) * (exp(eta * V * F / (R * T)) * Nai^3 * Cao - exp((eta - 1) * V * F / (R * T)) * Nao^3 * Cai)
Component calcium_buffers_in_the_myoplasm
  values: Cai = 0.12 micromolar, K_mTRPN = 0.5 micromolar, K_mCMDN = 2.38 micromolar, TRPN_max = 70 micromolar, CMDN_max = 50 micromolar
  TRPN_buff = TRPN_max * Cai / (Cai + K_mTRPN)
  CMDN_buff = CMDN_max * Cai / (Cai + K_mCMDN)
  Ca_JSR_new = (sqrt(b1^2 + 4 * c1) - b1) / 2
  delta_Ca_JSR = Ca_JSR_old - Ca_JSR_new
  delta_Cai = Cai_old - Cai
  b1 = K_mCSQN - (CSQN_max + CSQN_buff + delta_Ca_JSR + Ca_JSR_old)
  c1 = K_mCSQN * (CSQN_buff + delta_Ca_JSR + Ca_JSR_old)
  Cai = 2 / 3 * sqrt(b^2 - 3 * c) * cos(arccos((9 * b * c - (2 * b^3 + 27 * d)) / (2 * (b^2 - 3 * c)^(3 / 2))) / 3) - b / 3
  b = CMDN_max + TRPN_max + K_mTRPN + K_mCMDN - Ca_total
  c = K_mCMDN * K_mTRPN + TRPN_max * K_mCMDN + CMDN_max * K_mTRPN - Ca_total * (K_mTRPN + K_mCMDN)
  d = (-K_mTRPN) * K_mCMDN * Ca_total
  Ca_total = TRPN_buff + CMDN_buff + delta_Cai + Cai_old
Component calcium_fluxes_in_the_SR
  values: CSQN_max = 10 millimolar, K_mCSQN = 0.8 millimolar, tau_on = 2 millisecond, tau_off = 2 millisecond, tau_tr = 180 millisecond, t = 0 millisecond, K_mrel = 0.8 micromolar, delta_Ca_ith = 0.18 micromolar, CSQN_th = 0.7 millimolar, K_mup = 0.92 micromolar, I_up = 0.005 millimolar per millisecond, Ca_NSR_max = 0.15 millimolar
  i_rel = G_rel * (Ca_JSR_new - Cai)
  G_rel = {G_rel_max * (delta_Ca_i2 - delta_Ca_ith) / (K_mrel + delta_Ca_i2 - delta_Ca_ith) * (1 - exp((-t) / tau_on)) * exp((-t) / tau_off) if calcium_overload = 0; otherwise G_rel_max * (1 - exp((-t) / tau_on)) * exp((-t) / tau_off)}
  G_rel_max = {0 if calcium_overload = 0 and delta_Ca_i2 < delta_Ca_ith; 60 if calcium_overload = 0 and delta_Ca_i2 >= delta_Ca_ith; 0 if CSQN_buff < CSQN_th; otherwise 4}
  CSQN_buff = CSQN_max * Ca_JSR_new / (Ca_JSR_new + K_mCSQN)
  i_up = I_up * Cai / (Cai + K_mup)
  i_leak = K_leak * Ca_NSR
  K_leak = I_up / Ca_NSR_max
  i_tr = (Ca_NSR - Ca_JSR_new) / tau_tr
Component ionic_concentrations
  values: Nai = 10 millimolar, Nao = 140 millimolar, Cao = 1.8 millimolar, Ki = 145 millimolar, Ko = 5.4 millimolar, Ca_NSR = 15 millimolar, A_cap = 0.000153 mm2
  d(Nai)/dtime = (-(i_Na + i_CaNa + i_Na_b + i_ns_Na + i_NaCa * 3 + i_NaK * 3)) * A_cap / (V_myo * F)
  d(Ki)/dtime = (-(i_CaK + i_Kr + i_Ks + i_K1 + i_Kp + i_ns_K + (-i_NaK) * 2)) * A_cap / (V_myo * F)
  d(Ko)/dtime = (i_CaK + i_Kr + i_Ks + i_K1 + i_Kp + i_ns_K + (-i_NaK) * 2) * A_cap / (V_cleft * F)
  d(Ca_NSR)/dtime = -(i_leak + i_tr - i_up)
  d(Ca_foot)/dtime = (-i_CaCa) * A_cap / (2 * V_myo * F) * R_A_V